Category: Ets
Organism: Homo sapiens
Source: Lambert2018, binding domain

Members (27):
- EHF, ELF1, ELF2, ELF4, ELF5, ELK1, ELK3, ELK4, ERF, ERG, ETS1, ETS2, ETV1, ETV2, ETV3, ETV3L, ETV4, ETV5, ETV6, ETV7, FEV, FLI1, GABPA, SPDEF, SPI1, SPIB, SPIC